Pathway figure: Genomic potential for tryptophan and indole-3-acetic acid (IAA) synthesis in Anza-Borrego isolates of Bradyrhizobium and Methylocaldum
Paper: Atmospheric methane consumption in arid ecosystems acts as a reverse chimney and is accelerated by plant-methanotroph biomes. Nathalie A Delherbe, et al. ISME J. 2025 Jan;19(1). PMC11931723, F7
Possible Homo sapiens genes, matched automatically to the figure's text: DDC, DEDD, PPID

Caption: Genomic potential for tryptophan and indole-3-acetic acid (IAA) synthesis in Anza-Borrego isolates of Bradyrhizobium and Methylocaldum. (A) Comparison of metabolic potential for the synthesis of IAA by Anza-Borrego isolates. (B) The major difference in their tryptophan synthesis pathway relies on the gene encoding the initial step enzymes; Bradyrhizobium has the fused version of the anthranilate synthase TrpEG, and Methylocaldum has its two components separately
